indole-3-acetate inactivation VI

Organisms with evidence: Arabidopsis thaliana
Source: MetaCyc

Reaction steps:
1. (indol-3-yl)acetate + L-aspartate + ATP => H+ + (indol-3-yl)acetyl-L-aspartate + AMP + diphosphate (EC 6.3.-.-; RXN-2946)
   enzyme: indole-3-acetyl-aspartate synthetase [Arabidopsis thaliana], encoded by GH3.17 (At1g28130), GH3.6 (At5g54510), GH3.5 (At4g27260)
   enzyme: indole-3-acetyl-aspatate synthetase [Arabidopsis thaliana], encoded by GH3.4 (At1g59500), GH3.2, GH3.3
   enzyme: indole-3-acetyl-asparate synthetase, gene not recorded (protein indole-3-acetyl amido synthetase)
   enzyme: indole-3-acetyl-aspartate synthetase, gene not recorded (protein indole-3-acetyl-amido synthetase)
2. (indol-3-yl)acetyl-L-aspartate => (2-oxindol-3-yl)acetyl-L-aspartate (RXN-3184)
   no enzyme is linked to this step in the database
3. (2-oxindol-3-yl)acetyl-L-aspartate + a glucosylated D-glucose acceptor => N-(β-glucosyl)-(oxindol-3-yl)acetyl-aspartate + a non glucosylated D-glucose acceptor (EC 2.4.1.-; RXN-9097)
   no enzyme is linked to this step in the database
4. N-(β-glucosyl)-(oxindol-3-yl)acetyl-aspartate + a glucosylated D-glucose acceptor => N-[β-glucosyl-(1,4)-β-glucosyl]-(oxindol-3-yl)acetyl-aspartate + a non glucosylated D-glucose acceptor (EC 2.4.1.-; RXN-9102)
   no enzyme is linked to this step in the database

Genes (6): GH3.17, GH3.4, GH3.6, GH3.5, GH3.2, GH3.3

Identifier: PWY-5797
Synonyms: IAA inactivation VI; indole-3-acetic acid inactivation VI
Pathway class: Indole-3-acetate Inactivation
Expected taxonomic range: Embryophyta
Expected taxonomic range: Embryophyta
